Organism: Mus musculus
Source: CORUM
Purification: molecular sieving; anti tag coimmunoprecipitation
Reference: PMID 10204490

Subunits (6):
- Chd4 (chromodomain helicase DNA binding protein 4): Chromodomain-helicase-DNA-binding protein 4
- Hdac1 (histone deacetylase 1): Histone deacetylase 1
- Hdac2 (histone deacetylase 2): Histone deacetylase 2
- Ikzf1 (IKAROS family zinc finger 1): DNA-binding protein Ikaros
- Ikzf2 (IKAROS family zinc finger 2): Zinc finger protein Helios
- Ikzf3 (IKAROS family zinc finger 3): Zinc finger protein Aiolos

Complex: Ikaros-NuRD complex
At the time of annotation, the additional member of the protein complex, Ikaros isoform 7, was not found in the UniProt database.
Functions: DNA topological change; negative regulation of transcription, DNA-templated; RNA biosynthetic process; protein deacetylation; chromosome organization; T cell differentiation; nucleus
